Possible Homo sapiens genes, matched automatically to the figure's text: AHR, ARNT, AHRR, AAA3, CYP1B1, TIPARP

Caption: (A) In stationary state, the aryl hydrocarbon receptor (AHR) is part of a complex composed by the 90kDa heat shock protein (HSP90), the co-chaperone p23 (p23) and the hepatitis B virus X-associated protein (XAP2/AIP/ARA9). The complex stabilizes AHR conformation, protects AHR from proteolitic degradation and contributes to its subcellular localization. The ligand (L) binding triggers a conformational change in AHR exposing a nuclear localization signal (NLS). Then, XAP2 is released from the complex and the L-AHR-HSP90-p23 structure translocates into the nucleus via β-importins. Inside the nucleus, the chaperones are released from the complex and return to the cytoplasm whilst the AHR-L structure heterodimerizes with the aryl hydrocarbon receptor nuclear translocator (ARNT), interacts with its DNA- response-elements -xenobiotics response element (XRE)- and regulates the expression of different genes. The AHR canonical signaling pathway is characterized by the expression of CYP1A1, CYP1B1, CYP2A1, TIPARP and AHRR. Following the modulation of its target genes, the ARNT-AHR-L complex exits the nucleus and is targeted for proteasomal degradation. (B) The AHR non-canonical signaling pathway involves the regulation of cytoplasmic proteins as well as the control of gene expression. Within the cytoplasm, the AHR-L complex can function as an E3 ubiquitin ligase, promoting the proteasomal degradation of target proteins. It also increases the intracellular Ca2+ levels and interacts with different proteins such as PKA, NFκB and Src1. Once in the nucleus, AHR-L is capable of interacting and controlling the activity of other transcription factors (Tf) through transactivation/transrepression or it can exert a Co-activator/Co-Inhibitor role when it is associated with ARNT.
Paper: The Aryl Hydrocarbon Receptor as a Modulator of Anti-viral Immunity. Maria Florencia Torti, et al. Front Immunol. 2021;12:624293. PMC7973006, F1
Pathway figure: In stationary state, the aryl hydrocarbon receptor (AHR) is part of a complex composed by the 90kDa heat shock protein (HSP90), the co-chaperone p23 (p23) and the hepatitis B virus X-associated protein (XAP2/AIP/ARA9)
